A compound

[Properties]
  Formula: C20H29NO3
  Exact mass: 331.2147
  Mol weight: 331.45

Name of this compound: Megastachine
KEGG compound C09888

[Cross-references]
  CAS: 72049-07-1
  PubChem: 12074
  KNApSAcK: C00001950
  NIKKAJI: J2.771.291F
